Organism: Homo sapiens
Source: CollecTRI
Content: signed transcription factor to target gene interactions collected from curated and text-mined resources

Activated targets (12):
- CLDN7 (claudin 7): ExTRI, GEREDB, TRRUST; PMID 17060315
- SPRR1B (small proline rich protein 1B): ExTRI, GEREDB, SIGNOR, TRRUST; PMID 12682075
- EHF (ETS homologous factor): ExTRI, GEREDB; PMID 18475289
- PTGS2 (prostaglandin-endoperoxide synthase 2): ExTRI, NTNU curated, TRRUST; PMID 15794755
- MMP13 (matrix metallopeptidase 13): ExTRI, NTNU curated; PMID 22158614
- TGFB1 (transforming growth factor beta 1): ExTRI, NTNU curated; PMID 10644990
- TIMP3 (TIMP metallopeptidase inhibitor 3): ExTRI, TRRUST; PMID 12407165
- EGR1 (early growth response 1): ExTRI, GEREDB, NTNU curated; PMID 19074849
- LYZ (lysozyme): ExTRI, GEREDB; PMID 17905856
- SPRR2A (small proline rich protein 2A): ExTRI, GEREDB, SIGNOR, TRRUST; PMID 10773884, 9234700
- TGFBR2 (transforming growth factor beta receptor 2): ExTRI, GOA, NTNU curated; PMID 10644990, 11313868, 11893733, 14582709, 14976186, 9417054
- CCL20 (C-C motif chemokine ligand 20): ExTRI, NTNU curated; PMID 12414801

Repressed targets (3):
- POU5F1 (POU class 5 homeobox 1): ExTRI, NTNU curated; PMID 24971534
- MMP9 (matrix metallopeptidase 9): ExTRI, GEREDB, TRRUST; PMID 18302674
- KRT4 (keratin 4): ExTRI, SIGNOR, TRRUST; PMID 10773884

Targets with no sign in the literature, counted as activated by default (18):
- HP (haptoglobin): ExTRI; PMID 17905856
- FOLH1 (folate hydrolase 1): ExTRI; PMID 10506207
- COL2A1 (collagen type II alpha 1 chain): ExTRI; PMID 18044710
- SPRR1A (small proline rich protein 1A): TRRUST; PMID 9733767
- IL1B (interleukin 1 beta): ExTRI; PMID 18044710
- GADD45GIP1 (GADD45G interacting protein 1): ExTRI; PMID 19801644
- ANGPT1 (angiopoietin 1): ExTRI; PMID 14715662
- MED23 (mediator complex subunit 23): ExTRI; PMID 12708845
- AR (androgen receptor): ExTRI; PMID 23435425
- KRT8 (keratin 8): ExTRI; PMID 9234700
- SPMAP2 (sperm microtubule associated protein 2): ExTRI; PMID 11509675
- NOS2 (nitric oxide synthase 2): ExTRI; PMID 11036073
- PRR9 (proline rich 9): ExTRI, NTNU curated; PMID 22307044, 22327739
- KLK3 (kallikrein related peptidase 3): ExTRI; PMID 10506207
- ERBB2 (erb-b2 receptor tyrosine kinase 2): ExTRI; PMID 11175365, 12032832, 12713734
- CCND3 (cyclin D3): ExTRI; PMID 11509675
- SPRR3 (small proline rich protein 3): TRRUST; PMID 9889002
- NOTCH3 (notch receptor 3): IntAct; PMID 26977885

Transcription factor: ELF3 (E74 like ETS transcription factor 3)
